Pathway figure: Recombinant Proteins-Based Strategies in Bone Tissue Engineering
Paper: Recombinant Proteins-Based Strategies in Bone Tissue Engineering. Marina Paulini, et al. Biomolecules. 2022 Jan;12(1):3. PMC8773742, F1
Automatic matches of the figure's words to Homo sapiens gene names (unchecked): SMAD5, SMAD1, WNT5A, WNT5B, BMP2, BMPR2, BMP4, WNT3A, RUNX2, AN, LEF1, APC, SP7, CTNNB1, SAMD9L

Caption: A brief summary of BMP-2 and BMP-9 signaling pathways, and their relation to the Wnt canonical pathway. ECM, extracellular matrix; CM, cell membrane; NM, nuclear membrane; BMP-2, bone morphogenetic protein 2; BMP-4, bone morphogenetic protein 4; BMP-9, bone morphogenetic protein 9; BMPr2, bone morphogenetic protein 2 receptor; BMPr1, bone morphogenetic protein 1 receptor; miR, microRNA; miR-27a, microRNA 27a; miR20a, microRNA 20a; Wnt3A, Wnt family member 3A; Wnt5a/b, Wnt family member 5a and 5b; DKK-1, Dickkopf-related protein 1; LRP5, low-density lipoprotein receptor-related protein 5; YAP, yes-associated protein; TAZ, transcriptional co-activator with PDZ-binding motif; APC, activated protein C; GSK3, glycogen synthase kinase-3; CK1, casein kinase 1; TEADs, transcriptional enhancer activator domains; Runx2, runt-related transcription factor 2; Sp7/Osx, transcription factor Sp7 or Osterix; TCF1/LEF1, specific T-cell factor/factor 1 transcriptional factor; MMP13, matrix metallopeptidase 13; RANK-L, receptor activator for nuclear factor κB ligand; OCN, osteocalcin; OPN, osteopontin; ALP, alkaline phosphatase; OPG, osteoprotegerin; Col1, type 1 collagen; IGFBP-4, insulin-like growth factor binding-protein 4.
